Richards2016 - Genome-scale metabolic reconstruction of Methanococcus maripaludis (iMR539) (BioModels BIOMD0000001099): dTDP-Rhamnose Synthesis
Organism: Methanococcus maripaludis
2 reactions and 2 genes.

1. dTTP:alpha-D-glucose-1-phosphate thymidylyltransferase, EC 2.7.7.24, 2.7.7.33
   TTP + Glucose-1-phosphate => PPi + dTDPglucose  (cytosol)
   Genes: MMP1076

2. dTDPglucose 4,6-hydro-lyase, EC 4.2.1.46
   dTDPglucose => H2O + dTDP-4-oxo-6-deoxy-D-glucose  (cytosol)
   Genes: MMP1090

Genes: MMP1076, MMP1090